# Grasp1-Grip1-Glur2 complex

Organism: Rattus norvegicus
Source: CORUM
Cell line: cortical neurons
Purification: coimmunoprecipitation
Reference: PMID 10896157

Subunits (3):
- Grip1 (glutamate receptor interacting protein 1): Glutamate receptor-interacting protein 1
- Gripap1 (GRIP1 associated protein 1): GRIP1-associated protein 1
- Gria2 (glutamate ionotropic receptor AMPA type subunit 2): Glutamate receptor 2

Synonyms: Grasp1-Grip1-AMPA receptor complex
Functions: synaptic target recognition; Ras guanyl-nucleotide exchange factor activity; regulation of alpha-amino-3-hydroxy-5-methyl-4-isoxazole propionate selective glutamate receptor activity
